Ano9: innate immunity interactions
Curated in InnateDB. Organism: Mus musculus.

Stat4 interacts with Ano9 (transcriptional regulation; Ano9 dna). chromatin immunoprecipitation array, CD4-positive helper T cell, PMID 19710469